Text mining of the figure suggests these Homo sapiens genes: FAS, OGA, OGT, SP1

Caption: Schematic representation of the main metabolic pathways influenced (positively and/or negatively) by transcriptional factor O-GlcNAcylation. The figure depicts, from a schematic point of view, the transcriptional factors whose stability, transcriptional activation, DNA binding ability and protein–protein interaction is regulated by direct O-GlcNAcylation and the metabolic pathways influenced by their O-GlcNAcylation. The colored square around the indicated metabolic pathways is related to the specific transcriptional factor that upon O-GlcNAcylation is able to control the pathway.
Paper: The Nutrient-Sensing Hexosamine Biosynthetic Pathway as the Hub of Cancer Metabolic Rewiring. Ferdinando Chiaradonna, et al. Cells. 2018 Jun;7(6):53. PMC6025041, Figure 4
Pathway figure: Metabolic pathways influenced by transcriptional factor O-GlcNAcylation
